Organism: Homo sapiens
Category: Metabolite Pathway / Disease

## Description
Momoamine oxidase A (MAO-A) deficiency, or Brunner syndrome, is an X-linked recessive genetic disorder caused by a mutation in the MAOA gene that encodes for monoamine oxidase A. As such it is almost exclusively found in men. MAO-A is an enzyme that catalyzes the deamination of amines such as epinephrine, dopamine and tyramine, as part of the tyrosine metabolism pathway. In this disorder, some neurotransmitters such as serotonin and dopamine build up in the brain due to their inability to be properly metabolized. Since serotonin helps to regulate emotions and mood, with epinephrine and norepinephrine regulating stress, the unnecessary presence of the chemicals in the brain can lead to poor impulse control, aggression and other effects. The buildup of chemicals may also damage the brain, leading to a lower IQ in individuals with this disorder. In addition, foods containing the compounds that cannot be broken down, such as tyramine, can cause episodes of increased symptoms in the patients. In the subpathway that converts dopamine to homovanillic acid, there are two instances of MAO-A that are inactivated in this disorder, both in different branches. The first reaction converts dopamine to 3,4-dihydroxyphenylacetaldehyde, while the second converts 3-methoxytyramine to homovanillin. With the inactivation of MAO-A, 3-methoxytyramine builds up as there are no reactions that use it, and both of these paths lead to a decrease in the concentration of homovanillic acid, as there are no other reactions present that produce it. Another reaction, this time converting tyramine to homovanillin, is also prevented by the lack of MAO-A, which leads to an accumulation of tyramine in the body. In another branch of tyrosine metabolism, the absence of MAO-A prevents the oxidation of norepinephrine and epinephrine into 3,4-dihydroxymandelaldehyde. Its absence also prevents the oxidative deamination of metanephrine and normetanephrine into 3-methoxy-4-hydroxyphenylglycolaldehyde. As this is no longer produced, it leads to a decrease in the concentration of vanillylmandelic acid, which is produced from 3-methoxy-4-hydroxyphenylglycolaldehyde in a reaction catalyzed by aldehyde dehydrogenase.

## Reactions
1. L-Tyrosine => Tyramine + Carbon dioxide; catalyst: Aromatic-L-amino-acid decarboxylase (DDC); EC 4.1.1.28; in Cytosol
2. Oxygen + Tyramine + Water => Homovanillin + Ammonia + Hydrogen peroxide; catalyst: Amiloride-sensitive amine oxidase [copper-containing] (AOC1); EC 1.4.3.22; in Cytosol
3. Homovanillin + NADP + Water => NADPH + p-Hydroxyphenylacetic acid; catalyst: Aldehyde dehydrogenase, dimeric NADP-preferring (ALDH3A1); EC 1.2.1.5; in Cytosol
4. Water + Homovanillin + NAD => Homovanillic acid + Hydrogen Ion + NADH; catalyst: Aldehyde dehydrogenase, dimeric NADP-preferring (ALDH3A1); EC 1.2.1.5; in Cytoplasm
5. Oxygen + Tyramine + Water => Homovanillin + Ammonia + Hydrogen peroxide; catalyst: Amine oxidase [flavin-containing] A (MAOA); EC 1.4.3.4; in Cytosol
6. Oxygen + Tyramine => Water + Dopamine; catalyst: Tyrosinase (TYR); EC 1.14.18.1; in Cell Membrane
7. Oxygen + Dopamine + Water => 3,4-Dihydroxyphenylacetaldehyde + Ammonia + Hydrogen peroxide; catalyst: Amine oxidase [flavin-containing] A (MAOA); EC 1.4.3.4; in Mitochondrial Outer Membrane
8. Water + NAD + 3,4-Dihydroxyphenylacetaldehyde => Hydrogen Ion + 3,4-Dihydroxybenzeneacetic acid + NADH; catalyst: 3,4-Dihydroxyphenylacetaldehyde (HAAO); EC 1.13.11.6; in Cytoplasm
9. 3,4-Dihydroxybenzeneacetic acid + Guaiacol => Homovanillic acid + Pyrocatechol; catalyst: Catechol O-methyltransferase (COMT); EC 2.1.1.6; in Cytoplasm
10. Dopamine + Guaiacol => 3-Methoxytyramine + Pyrocatechol; catalyst: Catechol O-methyltransferase (COMT); EC 2.1.1.6; in Cytoplasm
11. 3-Methoxytyramine + Oxygen + Water => Ammonia + Hydrogen peroxide + Homovanillin; catalyst: Amine oxidase [flavin-containing] A (MAOA); EC 1.4.3.4; in Mitochondrial Outer Membrane
12. Oxygen + Ascorbic acid + Dopamine => Norepinephrine + Dehydroascorbic acid + Water; catalyst: Dopamine beta-hydroxylase (DBH); EC 1.14.17.1; in Cell Membrane
13. Norepinephrine + Oxygen + Water => Ammonia + Hydrogen peroxide + 3,4-Dihydroxymandelaldehyde; catalyst: Amine oxidase [flavin-containing] A (MAOA); EC 1.4.3.4; in Cytosol
14. NAD + 3,4-Dihydroxymandelaldehyde => 3,4-Dihydroxyphenylglycol + NADH; catalyst: Alcohol dehydrogenase 1A (ADH1A); EC 1.1.1.1; in Cytosol
15. 3,4-Dihydroxyphenylglycol + Guaiacol => Vanylglycol + Pyrocatechol; catalyst: Catechol O-methyltransferase (COMT); EC 2.1.1.6; in Cytosol
16. NAD + 3,4-Dihydroxymandelaldehyde + Water => 3,4-Dihydroxymandelic acid + Hydrogen Ion + NADH; catalyst: Aldehyde dehydrogenase, dimeric NADP-preferring (ALDH3A1); EC 1.2.1.5; in Cytosol
17. 3,4-Dihydroxymandelic acid + Guaiacol => Pyrocatechol + Vanillylmandelic acid; catalyst: Catechol O-methyltransferase (COMT); EC 2.1.1.6; in Cytosol
18. Norepinephrine + Guaiacol => Normetanephrine + Pyrocatechol; catalyst: Catechol O-methyltransferase (COMT); EC 2.1.1.6; in Cytosol
19. Oxygen + Normetanephrine + Water => Ammonia + Hydrogen peroxide + 3-Methoxy-4-hydroxyphenylglycolaldehyde; catalyst: Amine oxidase [flavin-containing] A (MAOA); EC 1.4.3.4; in Cytosol
20. NADP + 3-Methoxy-4-hydroxyphenylglycolaldehyde + Water => Vanillylmandelic acid + NADPH; catalyst: Aldehyde dehydrogenase, dimeric NADP-preferring (ALDH3A1); EC 1.2.1.5; in Cytosol
21. Norepinephrine + S-Adenosylmethionine => S-Adenosylhomocysteine + Epinephrine; catalyst: Phenylethanolamine N-methyltransferase (PNMT); EC 2.1.1.28; in Cytosol
22. Oxygen + Epinephrine + Water => Methylamine + Hydrogen peroxide + 3,4-Dihydroxymandelaldehyde; catalyst: Amine oxidase [flavin-containing] A (MAOA); EC 1.4.3.4; in Cytosol
23. Epinephrine + Guaiacol => Pyrocatechol + Metanephrine; catalyst: Catechol O-methyltransferase (COMT); EC 2.1.1.6; in Cytosol
24. Oxygen + Metanephrine + Water => Ammonia + Hydrogen peroxide + 3-Methoxy-4-hydroxyphenylglycolaldehyde; catalyst: Amine oxidase [flavin-containing] A (MAOA); EC 1.4.3.4; in Cytosol
25. Tyramine + Oxygen => Water + L-Dopa; catalyst: Tyrosinase (TYR); EC 1.14.18.1; in Melanosome Membrane
26. Oxygen + 2 L-Dopa => 2 Dopaquinone + 2 Water; catalyst: Tyrosinase (TYR); EC 1.14.18.1; in Cytosol
27. Dopaquinone => Leucodopachrome
28. Leucodopachrome => L-Dopachrome; in Cytosol
29. L-Dopachrome => 5,6-Dihydroxyindole-2-carboxylic acid; catalyst: L-dopachrome tautomerase (DCT); EC 5.3.3.12; in Cytosol
30. Oxygen + 2 5,6-Dihydroxyindole-2-carboxylic acid => Melanin + Water; catalyst: Tyrosinase (TYR); EC 1.14.18.1; in Cytosol
31. Oxygen + L-Dopachrome => 5,6-Dihydroxyindole + Water; catalyst: Tyrosinase (TYR); EC 1.14.18.1; in Cytosol
32. Oxygen + 5,6-Dihydroxyindole => Indole-5,6-quinone + Water; catalyst: Tyrosinase (TYR); EC 1.14.18.1; in Cytosol
33. Indole-5,6-quinone => Melanin; in Cytosol
34. Oxygen + L-Dopa + Tetrahydrobiopterin => 4a-Hydroxytetrahydrobiopterin + Dopamine; catalyst: Aromatic-L-amino-acid decarboxylase (DDC); EC 4.1.1.28; in Cytosol
35. Oxoglutaric acid + L-Tyrosine <=> 4-Hydroxyphenylpyruvic acid + L-Glutamic acid; in Cytosol
36. 4-Hydroxyphenylpyruvic acid => 2-Hydroxy-3-(4-hydroxyphenyl)propenoic acid; catalyst: Macrophage migration inhibitory factor (MIF); in Cytosol
37. 4-Hydroxyphenylpyruvic acid + Oxygen => Carbon dioxide + Homogentisic acid; in Cytosol
38. Oxygen + Homogentisic acid => Maleylacetoacetic acid; catalyst: Homogentisate 1,2-dioxygenase (HGD); EC 1.13.11.5; in Cytosol
39. Maleylacetoacetic acid => 4-Fumarylacetoacetic acid; catalyst: Maleylacetoacetate isomerase (GSTZ1); in Cytosol
40. 4-Fumarylacetoacetic acid + Water => Acetoacetic acid + Fumaric acid; catalyst: Fumarylacetoacetase (FAH); EC 3.7.1.2; in Cytosol
41. L-Aspartic acid + Oxoglutaric acid => Oxalacetic acid + L-Glutamic acid; catalyst: Aspartate aminotransferase, cytoplasmic (GOT1); in Cytosol

## Linked pathways
Thyroid Hormone Synthesis (SMP0000716) via L-Tyrosine; Phenylalanine and Tyrosine Metabolism (SMP0000008) via L-Tyrosine

## Proteins
Amiloride-sensitive amine oxidase [copper-containing] (AOC1, P19801); Phenylethanolamine N-methyltransferase (PNMT, P11086); Amine oxidase [flavin-containing] A (MAOA, P21397); Homogentisate 1,2-dioxygenase (HGD, Q93099); Maleylacetoacetate isomerase (GSTZ1, O43708); 3-hydroxyanthranilate 3,4-dioxygenase (HAAO, P46952); Tyrosinase (TYR, P14679); Macrophage migration inhibitory factor (MIF, P14174); Catechol O-methyltransferase (COMT, P21964); Aspartate aminotransferase, cytoplasmic (GOT1, P17174); Aromatic-L-amino-acid decarboxylase (DDC, P20711); Aldehyde dehydrogenase, dimeric NADP-preferring (ALDH3A1, P30838); Dopamine beta-hydroxylase (DBH, P09172); Fumarylacetoacetase (FAH, P16930); L-dopachrome tautomerase (DCT, P40126); Alcohol dehydrogenase 1A (ADH1A, P07327)

## Metabolites
2-Hydroxy-3-(4-hydroxyphenyl)propenoic acid; 3,4-Dihydroxybenzeneacetic acid; 3,4-Dihydroxymandelaldehyde; 3,4-Dihydroxymandelic acid; 3,4-Dihydroxyphenylacetaldehyde; 3,4-Dihydroxyphenylglycol; 3-Methoxy-4-hydroxyphenylglycolaldehyde; 3-Methoxytyramine; 4-Fumarylacetoacetic acid; 4-Hydroxyphenylpyruvic acid; 4a-Hydroxytetrahydrobiopterin; 5,6-Dihydroxyindole; 5,6-Dihydroxyindole-2-carboxylic acid; Acetoacetic acid; Ammonia; Ascorbic acid; Carbon dioxide; Dehydroascorbic acid; Dopamine; Dopaquinone; Epinephrine; Fumaric acid; Guaiacol; Homogentisic acid; Homovanillic acid; Homovanillin; Hydrogen Ion; Hydrogen peroxide; Indole-5,6-quinone; L-Aspartic acid; L-Dopa; L-Dopachrome; L-Glutamic acid; L-Tyrosine; Leucodopachrome; Maleylacetoacetic acid; Melanin; Metanephrine; Methylamine; NAD; NADH; NADP; NADPH; Norepinephrine; Normetanephrine; Oxalacetic acid; Oxoglutaric acid; Oxygen; Pyrocatechol; S-Adenosylhomocysteine; S-Adenosylmethionine; Tetrahydrobiopterin; Tyramine; Vanillylmandelic acid; Vanylglycol; Water; p-Hydroxyphenylacetic acid

## References
PMID 15272015, PMID 25807999, PMID 25635379, PMID 6577005, PMID 21633705, PMID 7678807, PMID 4387001, PMID 16734418, PMID 10652282, PMID 23157446, PMID 22745813, PMID 1973834, PMID 7908801, PMID 7999802, PMID 1974457

Pathway: Monoamine Oxidase-A Deficiency (MAO-A) (SMP0000533, PW000509)